Reaction: H(+) (MNXM1) + O-(S-2E-octadecenoylpantetheine-4'-phosphoryl)-L-serine residue (MNXM728717) + NADPH (MNXM738702) = NADP(+) (MNXM5) + a stearoyl-[acp] (MNXM6439)
Mass and charge balanced.

The same reaction in each source database:
- MetaCyc: a stearoyl-[acp] + NADP+ <= a (2E)-octadec-2-enoyl-[acp] + NADPH + H+

Names: enoyl-[acyl-carrier-protein] reductase
EC numbers: 1.3.1.104 (enoyl-[acyl-carrier-protein] reductase)
Source identifiers: MetaCyc RXN-22455
MetaNetX MNXR199314
